xylan degradation locus of Streptomyces thermoviolaceus (PUL0508)

Experimentally studied polysaccharide utilization locus (dbCAN-PUL).
Substrate: xylan
Direction: degradation
Organism: Streptomyces thermoviolaceus
Genome: AB110645.1, 2693-9366
Loci: bxlR-bxlD-bxlC-bxlB-bxlA
Evidence: clone and expression, enzyme activity assay
PMID: 14761997
CAZyme families: GH3
Paper: Molecular characterization of a high-affinity xylobiose transporter of Streptomyces thermoviolaceus OPC-520 and its transcriptional regulation. 14761997, J Bacteriol. 2004 Feb;186(4):1029-37. doi: 10.1128/JB.186.4.1029-1037.2004.

Streptomyces thermoviolaceus OPC-520 secretes two types of xylanases (StxI and StxII), an acetyl xylan esterase (StxIII), and an alpha-L-arabinofuranosidase (StxIV) in the presence of xylan. Xylan degradation products (mainly xylobiose) produced by the action of these enzymes entered the cell and were then degraded to xylose by an intracellular beta-xylosidase (BxlA). A gene cluster involved in xylanolytic system of the strain was cloned and sequenced upstream of and including a BxlA-encoding gene (bxlA). The gene cluster consisted of four different open reading frames organized in the order bxlE, bxlF, bxlG, and bxlA. Reverse transcriptase PCR analysis revealed that the gene cluster is transcribed as polycistronic mRNA. The deduced gene products, comprising BxlE (a sugar-binding lipoprotein), BxlF (an integral membrane protein), and BxlG (an integral membrane protein), showed similarity to components of the bacterial ATP-binding cassette (ABC) transport system; however, the gene for the ATP binding protein was not linked to the bxl operon. The soluble recombinant BxlE protein was analyzed for its binding activity for xylooligosaccharides. The protein showed high-level affinity for xylobiose (K(d) = 8.75 x 10(-9) M) and for xylotriose (K(d) = 8.42 x 10(-8) M). Antibodies raised against the recombinant BxlE recognized the detergent-soluble BxlE isolated from S. thermoviolaceus membranes. The deduced BxlF and BxlG proteins are predicted to be integral membrane proteins. These proteins contained the conserved EAA loop (between the fourth and the fifth membrane-spanning segments) which is characteristic of membrane proteins from binding-protein-dependent ABC transporters. In addition, the bxlR gene located upstream of the bxl operon was cloned and expressed in Escherichia coli. The bxlR gene encoded a 343-residue polypeptide that is highly homologous to members of the GalR/LacI family of bacterial transcriptional regulators. The purified BxlR protein specifically bound to a 4-bp inverted sequence overlapping the -10 region of the bxl operon. The binding of BxlR to the site was inhibited specifically by low concentrations of xylobiose. This site was also present in the region located between stxI and stxIV and in the upstream region of stxII. BxlR specifically bound to the regions containing the inverted sequence. These results suggest that BxlR might act as a repressor of the genes involved not only in the uptake system of xylan degradation products but also in xylan degradation of S. thermoviolaceus OPC-520.

Genes in order:

bxlR, 1-1032 (-): transcription factor, LacI,DBD-SUPERFAMILY + 0036955
bxlD, 1204-2514 (+): transporter, TC 3.A.1.1.21
bxlC, 2532-3407 (+): transporter, TC 3.A.1.1.21
bxlB, 3412-4317 (+): transporter, TC 3.A.1.1.44
bxlA, 4362-6674 (+): CAZyme, GH3